# flindokalner
Type: synthetic organic

Targets:
1. KCa1.1 [KCNMA1] (activator; pEC50 6.5; human; PMID 11283675)
2. KCa1.1 [KCNMA1] (activator; pEC50 6.4-6.5; human; PMID 12481191)
3. Kv7.2 [KCNQ2] (activator; pEC50 5.0; human; PMID 11378159)
4. Kv7.4 [KCNQ4] (activator; pEC50 5.0; human; PMID 11245603)
5. Kv7.5 [KCNQ5] (activator; pEC50 5.6; human; PMID 11890900)